source.multivalued (SBML model, repository sybila/biodivine-boolean-models)

This is a model with interactions derived from general siganling knowledge on the MAPK, PI3K, NFkB, and Wnt/beta-catenin pathways, and with Boolean equations that recapitulate
All interactions are annotated with Pubmed IDs (PMID) pointing to literature references for the interaction.
All nodes are annotated with the following information:
Short description of function as annotated in Uniprot.
Official gene name.
Uniprot accession ID.
Summary of mutation status and referenced activity observations in unperturbed AGS cells.


Species
- RTPK: levels 0-1; UniProt P00533 EGFR; UniProt P04626 ERBB2; UniProt P21860 ERBB3; UniProt Q15303 ERBB4; UniProt P08069 IGF1R; UniProt P16234 PDGFRA; UniProt P09619 PDGFRB; UniProt P07333 CSF1R
- SHC1: levels 0-1; UniProt P29353 SHC1
- GRB2: levels 0-1; UniProt P62993 GRB2
- SOS: levels 0-1; UniProt Q07889 SOS1
- Ras: levels 0-1; UniProt P01116 KRAS
- Raf: levels 0-1; UniProt P04049 RAF1; UniProt P10398 ARAF; UniProt P15056 BRAF
- MEK: levels 0-1; UniProt Q02750 MAP2K1; UniProt P36507 MAP2K2
- ERK: levels 0-1; UniProt P27361 MAPK3; UniProt P28482 MAPK1
- DUSP6: levels 0-1; UniProt Q16828 DUSP6
- TAK1: levels 0-1; UniProt O43318 MAP3K7
- MKK3: levels 0-1; UniProt P46734 MAP2K3
- ASK1: levels 0-1; UniProt Q99683 MAP3K5
- TAB: levels 0-1; UniProt Q15750 TAB1; UniProt Q9NYJ8 TAB2
- p38alpha: levels 0-1; UniProt Q16539 MAPK14
- DUSP1: levels 0-1; UniProt P28562 DUSP1
- MKK4: levels 0-1; UniProt P45985 MAP2K4
- MKK7: levels 0-1; UniProt O14733 MAP2K7
- MEKK4: levels 0-1; UniProt Q9Y6R4 MAP3K4
- MLK3: levels 0-1; UniProt Q16584 MAP3K11
- Rac: levels 0-1; UniProt P63000 RAC1; UniProt P15153 RAC2; UniProt P60763 RAC3
- JNK: levels 0-1; UniProt P45983 MAPK8; UniProt P45984 MAPK9
- GRAP2: levels 0-1; UniProt O75791 GRAP2
- SHP2: levels 0-1; UniProt Q06124 PTPN11
- GAB: levels 0-1; UniProt Q13480 GAB1; UniProt Q9UQC2 GAB2
- IKKB: levels 0-1; UniProt O14920 IKBKB
- IKKA: levels 0-1; UniProt O15111 CHUK
- AKT: levels 0-1; UniProt P31749 AKT1; UniProt P31751 AKT2; UniProt Q9Y243 AKT3
- IRS1: levels 0-1; UniProt P35568 IRS1
- Caspase8: levels 0-1; UniProt Q14790 CASP8
- PTENgene: levels 0-1
- Caspase9: levels 0-1; UniProt P55211 CASP9
- FOXO: levels 0-1; UniProt Q12778 FOXO1; UniProt O43524 FOXO3; UniProt P98177 FOXO4
- TSC: levels 0-1; UniProt Q92574 TSC1; UniProt P49815 TSC2
- pras40: levels 0-1; UniProt Q96B36 AKT1S1
- BCL2: levels 0-1; UniProt P10415 BCL2
- p53: levels 0-1; UniProt P04637 TP53. Gene: TP53 Alternative gene names: P53 Expressed in AGS. No known mutations in AGS. Uniprot: P04637 (P53_HUMAN)
- Rheb: levels 0-1; UniProt Q15382 RHEB
- mTORC1: levels 0-1; UniProt P42345 MTOR; UniProt Q8N122 RPTOR; UniProt Q9BVC4 MLST8
- PTEN: levels 0-1; UniProt P60484 PTEN
- BAD: levels 0-1; UniProt Q92934 BAD
- mTORC2: levels 0-1; UniProt P42345 MTOR; UniProt Q6R327 RICTOR; UniProt Q9BVC4 MLST8
- MDM2gene: levels 0-1; UniProt Q00987 MDM2
- S6K: levels 0-1; UniProt P23443 RPS6KB1; UniProt Q9UBS0 RPS6KB2
- MDM2: levels 0-1; UniProt Q00987 MDM2
- CytochromeC: levels 0-1; UniProt P99999 CYCS
- BAX: levels 0-1; UniProt Q07812 BAX
- NFkB: levels 0-1; UniProt P19838 NFKB1; UniProt Q00653 NFKB2; UniProt Q2TAM5; UniProt Q01201 RELB; UniProt Q04864 REL
- MAP3K8: levels 0-1; UniProt P41279 MAP3K8
- PI3K: levels 0-1; UniProt P42336 PIK3CA
- PDK1: levels 0-1; UniProt O15530 PDPK1
- LRP: levels 0-1; UniProt O75197 LRP5; UniProt O75581 LRP6
- ITCH: levels 0-1; UniProt Q96J02 ITCH
- DKK1: levels 0-1; UniProt O94907 DKK1; UniProt Q9UBU2 DKK2; UniProt Q9UBP4 DKK3; UniProt Q9UBT3 DKK4
- Fz: levels 0-1; UniProt Q9UP38 FZD1; UniProt Q14332 FZD2; UniProt Q9NPG1 FZD3; UniProt Q9ULV1 FZD4; UniProt Q13467 FZD5; UniProt O60353 FZD6; UniProt O75084 FZD7; UniProt Q9H461 FZD8
- Antisurvival: levels 0-3
- Axin: levels 0-1; UniProt O15169 AXIN1
- GSK3: levels 0-1; UniProt P49840 GSK3A; UniProt P49841 GSK3B
- RTPKgene: levels 0-1
- RSK: levels 0-1; UniProt P51812 RPS6KA3; UniProt Q15349 RPS6KA2; UniProt Q15418 RPS6KA1
- MSK: levels 0-1; UniProt O75676 RPS6KA4
- CFLAR: levels 0-1; UniProt O15519 CFLAR
- CK1: levels 0-1; UniProt P48729 CSNK1A1; UniProt P48730 CSNK1D; UniProt P49674 CSNK1E
- Dvl: levels 0-1; UniProt O14640 DVL1; UniProt O14641 DVL2; UniProt Q92997 DVL3
- SFRP1: levels 0-1; UniProt Q8N474 SFRP1
- SFRP1gene: levels 0-1; UniProt Q8N474 SFRP1
- Caspase37: levels 0-2; UniProt P42574 CASP3; UniProt P55210 CASP7
- betacatenin: levels 0-1; UniProt P35222 CTNNB1
- betaTrCP: levels 0-1; UniProt Q9UKB1 FBXW11
- MMP: levels 0-1; UniProt P08253 MMP2; UniProt P09237 MMP7; UniProt P14780 MMP9
- Egr1: levels 0-1; UniProt P18146 EGR1
- LEF: levels 0-1; UniProt Q9UJU2 LEF1
- Prosurvival: levels 0-3
- cMYC: levels 0-1; UniProt P01106 MYC
- TCF: levels 0-1; UniProt Q9HCS4 TCF7L1; UniProt Q9NQB0 TCF7L2
- NLK: levels 0-1; UniProt Q9UBE8 NLK
- DKK1gene: levels 0-1
- CCND1: levels 0-2; UniProt Q6FI00

Logical rules
- RTPK: level 1 if MEK = 0 and p38alpha = 0 and RTPKgene = 0 and MMP = 1 or MEK = 0 and p38alpha = 0 and RTPKgene = 1; otherwise 0
   inputs: MEK (inhibits), p38alpha (inhibits), RTPKgene (activates), MMP (activates)
- SHC1: level 1 if RTPK = 0 and PTEN = 0 or RTPK = 1; otherwise 0
   inputs: RTPK (activates), PTEN (inhibits)
- GRB2: level 1 if SHC1 = 1; otherwise 0
   inputs: SHC1 (activates)
- SOS: level 1 if GRB2 = 0 and ERK = 0 or GRB2 = 1; otherwise 0
   inputs: GRB2 (activates), ERK (inhibits)
- Ras: level 1 if SOS = 0 and SHP2 = 1 or SOS = 1; otherwise 0
   inputs: SOS (activates), SHP2 (activates)
- Raf: level 1 if Ras = 0 and ERK = 0 and AKT = 0 and Rheb = 0 or Ras = 1; otherwise 0
   inputs: Ras (activates), ERK (inhibits), AKT (inhibits), Rheb (inhibits)
- MEK: level 1 if Raf = 0 and ERK = 0 or Raf = 0 and ERK = 1 and MAP3K8 = 1 or Raf = 1; otherwise 0
   inputs: Raf (activates), ERK (inhibits), MAP3K8 (activates)
- ERK: level 1 if MEK = 0 and DUSP6 = 0 or MEK = 1; otherwise 0
   inputs: MEK (activates), DUSP6 (inhibits)
- DUSP6: level 1 if ERK = 0 and mTORC1 = 1 or ERK = 1; otherwise 0
   inputs: ERK (activates), mTORC1 (activates)
- TAK1: level 1 if TAB = 1; otherwise 0
   inputs: TAB (activates)
- MKK3: level 1 if TAK1 = 0 and ASK1 = 1 or TAK1 = 1; otherwise 0
   inputs: TAK1 (activates), ASK1 (activates)
- ASK1: level 1 if AKT = 0; otherwise 0
   inputs: AKT (inhibits)
- TAB: level 1 if p38alpha = 0; otherwise 0
   inputs: p38alpha (inhibits)
- p38alpha: level 1 if MKK3 = 0 and DUSP1 = 0 and MKK4 = 1 or MKK3 = 1 and DUSP1 = 0; otherwise 0
   inputs: MKK3 (activates), DUSP1 (inhibits), MKK4 (activates)
- DUSP1: level 1 if p38alpha = 0 and MSK = 1 or p38alpha = 1; otherwise 0
   inputs: p38alpha (activates), MSK (activates)
- MKK4: level 1 if TAK1 = 0 and MEKK4 = 0 and MLK3 = 0 and GRAP2 = 1 or TAK1 = 0 and MEKK4 = 0 and MLK3 = 1 or TAK1 = 0 and MEKK4 = 1 or TAK1 = 1; otherwise 0
   inputs: TAK1 (activates), MEKK4 (activates), MLK3 (activates), GRAP2 (activates)
- MKK7: level 1 if TAK1 = 0 and GRAP2 = 1 or TAK1 = 1; otherwise 0
   inputs: TAK1 (activates), GRAP2 (activates)
- MEKK4: level 1 if Rac = 1; otherwise 0
   inputs: Rac (activates)
- MLK3: level 1 if Rac = 1; otherwise 0
   inputs: Rac (activates)
- Rac: level 1 if mTORC2 = 0 and Dvl = 1 or mTORC2 = 1; otherwise 0
   inputs: mTORC2 (activates), Dvl (activates)
- JNK: level 1 if DUSP1 = 0 and MKK4 = 0 and MKK7 = 1 or DUSP1 = 0 and MKK4 = 1; otherwise 0
   inputs: DUSP1 (inhibits), MKK4 (activates), MKK7 (activates)
- GRAP2: level 1 if p38alpha = 0; otherwise 0
   inputs: p38alpha (inhibits)
- SHP2: level 1 if GAB = 1; otherwise 0
   inputs: GAB (activates)
- GAB: level 1 if GRB2 = 1 and ERK = 0; otherwise 0
   inputs: GRB2 (activates), ERK (inhibits)
- IKKB: level 1 if TAK1 = 1 and p53 = 0; otherwise 0
   inputs: TAK1 (activates), p53 (inhibits)
- IKKA: level 1 if AKT = 1; otherwise 0
   inputs: AKT (activates)
- AKT: level 1 if mTORC2 = 0 and PDK1 = 1 or mTORC2 = 1; otherwise 0
   inputs: mTORC2 (activates), PDK1 (activates)
- IRS1: level 1 if ERK = 0 and IKKB = 0 and S6K = 0; otherwise 0
   inputs: ERK (inhibits), IKKB (inhibits), S6K (inhibits)
- Caspase8: level 1 if CFLAR = 0; otherwise 0
   inputs: CFLAR (inhibits)
- PTENgene: level 1 if Egr1 = 1; otherwise 0
   inputs: Egr1 (activates)
- Caspase9: level 1 if CytochromeC = 1; otherwise 0
   inputs: CytochromeC (activates)
- FOXO: level 1 if AKT = 0 and NLK = 0; otherwise 0
   inputs: AKT (inhibits), NLK (inhibits)
- TSC: level 1 if ERK = 0 and IKKB = 0 and AKT = 0 and GSK3 = 1 and RSK = 0; otherwise 0
   inputs: ERK (inhibits), IKKB (inhibits), AKT (inhibits), GSK3 (activates), RSK (inhibits)
- pras40: level 1 if AKT = 0; otherwise 0
   inputs: AKT (inhibits)
- BCL2: level 1 if BAD = 0; otherwise 0
   inputs: BAD (inhibits)
- p53: level 1 if p38alpha = 1 and MDM2 = 0; otherwise 0
   inputs: p38alpha (activates), MDM2 (inhibits)
- Rheb: level 1 if TSC = 0; otherwise 0
   inputs: TSC (inhibits)
- mTORC1: level 1 if pras40 = 0 and Rheb = 0 and RSK = 1 or pras40 = 0 and Rheb = 1; otherwise 0
   inputs: pras40 (inhibits), Rheb (activates), RSK (activates)
- PTEN: level 1 if PTENgene = 1 and GSK3 = 0; otherwise 0
   inputs: PTENgene (activates), GSK3 (inhibits)
- BAD: level 1 if AKT = 0 and RSK = 0; otherwise 0
   inputs: AKT (inhibits), RSK (inhibits)
- mTORC2: level 1 if TSC = 1 and S6K = 0; otherwise 0
   inputs: TSC (activates), S6K (inhibits)
- MDM2gene: level 1 if p53 = 0 and NFkB = 1 or p53 = 1; otherwise 0
   inputs: p53 (activates), NFkB (activates)
- S6K: level 1 if mTORC1 = 0 and PDK1 = 1 or mTORC1 = 1; otherwise 0
   inputs: mTORC1 (activates), PDK1 (activates)
- MDM2: level 1 if AKT = 0 and MDM2gene = 1 and S6K = 0 or AKT = 1 and S6K = 0; otherwise 0
   inputs: AKT (activates), MDM2gene (activates), S6K (inhibits)
- CytochromeC: level 1 if BCL2 = 0 and BAX = 1; otherwise 0
   inputs: BCL2 (inhibits), BAX (activates)
- BAX: level 1 if p53 = 1; otherwise 0
   inputs: p53 (activates)
- NFkB: level 1 if IKKB = 0 and IKKA = 0 and MSK = 1 or IKKB = 0 and IKKA = 1 or IKKB = 1; otherwise 0
   inputs: IKKB (activates), IKKA (activates), MSK (activates)
- MAP3K8: level 1 if IKKB = 1; otherwise 0
   inputs: IKKB (activates)
- PI3K: level 1 if Ras = 0 and GAB = 0 and IRS1 = 1 or Ras = 0 and GAB = 1 or Ras = 1; otherwise 0
   inputs: Ras (activates), GAB (activates), IRS1 (activates)
- PDK1: level 1 if PTEN = 0 and PI3K = 1; otherwise 0
   inputs: PTEN (inhibits), PI3K (activates)
- LRP: level 1 if ERK = 0 and p38alpha = 0 and JNK = 0 and DKK1 = 0 and Fz = 1 or ERK = 0 and p38alpha = 0 and JNK = 1 and DKK1 = 0 or ERK = 0 and p38alpha = 1 and DKK1 = 0 or ERK = 1 and DKK1 = 0; otherwise 0
   inputs: ERK (activates), p38alpha (activates), JNK (activates), DKK1 (inhibits), Fz (activates)
- ITCH: level 1 if JNK = 1; otherwise 0
   inputs: JNK (activates)
- DKK1: level 1 if DKK1gene = 1; otherwise 0
   inputs: DKK1gene (activates)
- Fz: level 1 if SFRP1 = 0; otherwise 0
   inputs: SFRP1 (inhibits)
- Antisurvival: level 1 if FOXO = 0 and Caspase37 = 1 or FOXO = 1 and Caspase37 = 0; level 2 if FOXO = 0 and Caspase37 = 2 or FOXO = 1 and Caspase37 = 1; level 3 if FOXO = 1 and Caspase37 = 2; otherwise 0
   inputs: FOXO (activates), Caspase37 (activates)
- Axin: level 1 if LRP = 0; otherwise 0
   inputs: LRP (inhibits)
- GSK3: level 1 if ERK = 0 and p38alpha = 0 and AKT = 0 and S6K = 0 and LRP = 0 and RSK = 0 and Dvl = 0; otherwise 0
   inputs: ERK (inhibits), p38alpha (inhibits), AKT (inhibits), S6K (inhibits), LRP (inhibits), RSK (inhibits), Dvl (inhibits)
- RTPKgene: level 1 if FOXO = 1; otherwise 0
   inputs: FOXO (activates)
- RSK: level 1 if ERK = 1 and PDK1 = 1; otherwise 0
   inputs: ERK (activates), PDK1 (activates)
- MSK: level 1 if ERK = 0 and p38alpha = 1 or ERK = 1; otherwise 0
   inputs: ERK (activates), p38alpha (activates)
- CFLAR: level 1 if AKT = 1 and ITCH = 0; otherwise 0
   inputs: AKT (activates), ITCH (inhibits)
- CK1: level 1 if LRP = 0; otherwise 0
   inputs: LRP (inhibits)
- Dvl: level 1 if Fz = 1; otherwise 0
   inputs: Fz (activates)
- SFRP1: level 1 if SFRP1gene = 1; otherwise 0
   inputs: SFRP1gene (activates)
- SFRP1gene: level 1 if cMYC = 0; otherwise 0
   inputs: cMYC (inhibits)
- Caspase37: level 1 if Caspase8 = 0 and Caspase9 = 1 or Caspase8 = 1 and Caspase9 = 0; level 2 if Caspase8 = 1 and Caspase9 = 1; otherwise 0
   inputs: Caspase8 (activates), Caspase9 (activates)
- betacatenin: level 1 if IKKA = 0 and betaTrCP = 0 or IKKA = 1; otherwise 0
   inputs: IKKA (activates), betaTrCP (inhibits)
- betaTrCP: level 1 if Axin = 1 and GSK3 = 1 and CK1 = 1; otherwise 0
   inputs: Axin (activates), GSK3 (activates), CK1 (activates)
- MMP: level 1 if LEF = 1; otherwise 0
   inputs: LEF (activates)
- Egr1: level 1 if TCF = 0; otherwise 0
   inputs: TCF (inhibits)
- LEF: level 1 if betacatenin = 1; otherwise 0
   inputs: betacatenin (activates)
- Prosurvival: level 1 if cMYC = 0 and CCND1 = 1 or cMYC = 1 and CCND1 = 0; level 2 if cMYC = 0 and CCND1 = 2 or cMYC = 1 and CCND1 = 1; level 3 if cMYC = 1 and CCND1 = 2; otherwise 0
   inputs: cMYC (activates), CCND1 (activates)
- cMYC: level 1 if TCF = 1; otherwise 0
   inputs: TCF (activates)
- TCF: level 1 if betacatenin = 0 and NLK = 0 or betacatenin = 1; otherwise 0
   inputs: betacatenin (activates), NLK (inhibits)
- NLK: level 1 if TAK1 = 1; otherwise 0
   inputs: TAK1 (activates)
- DKK1gene: level 1 if cMYC = 0 and TCF = 1; otherwise 0
   inputs: cMYC (inhibits), TCF (activates)
- CCND1: level 1 if RSK = 0 and TCF = 1 or RSK = 1 and TCF = 0; level 2 if RSK = 1 and TCF = 1; otherwise 0
   inputs: RSK (activates), TCF (activates)